WAPL (Homo sapiens): relations recorded in Comparative Toxicogenomics Database
Gene-to-gene relations here were derived automatically, often by joining two papers through a shared chemical. They need not mean that one gene acts on the other.

WAPL has its expression controlled by TP53 [PMID 19946333].
WAPL has its state changed by AQP7 [PMID 11972053, 32406909]; AQP9 [PMID 11972053, 19341753, 32406909]; AS3MT [PMID 28537708, 32406909]; CTSL [PMID 23968587, 32406909]; GSTO1 [PMID 16930657, 32406909]; OGA; PNP [PMID 12928150, 19248796, 32406909]; SLCO1B1 [PMID 16479312, 32406909].
WAPL is affected by 2,2',4,4'-Tetrabromodiphenyl ether [PMID 31675489]; 2,4,6-tribromophenol [PMID 31675489]; 2,4-dibromophenyl 2,4,6-tribromophenyl ether [PMID 31675489]; 3,3',5,5'-tetrabromobisphenol A [PMID 31675489]; Arsenic Trioxide [PMID 20458559]; CGP 52608 [PMID 28238834]; FR900359 [PMID 37730182]; Lactic Acid [PMID 30851411]; N(alpha)-methyl-L-tryptophan [PMID 31054353]; Vitamin E [PMID 19244175]; Zinc deficiency [PMID 18593933]; aflatoxin B1 [PMID 27153756]; alpha-naphthoflavone [PMID 15797623]; aristolochic acid A [PMID 33212167]; arsenite(3-) [PMID 32406909]; atrazine [PMID 22378314]; benzo[a]pyrene diol epoxide I [PMID 19150397, 26238291]; bisphenol A [PMID 31675489]; cadmium atom [PMID 23369406]; caffeine [PMID 35688186]; cisplatin [PMID 27392435]; cobalt dichloride [PMID 19376846, 24386269]; coumarin [PMID 35688186]; cyclosporin A [PMID 20106945]; decabromodiphenyl ether [PMID 31675489].
WAPL is affected by dimethyl sulfoxide [PMID 15797623]; enzyme inhibitor [PMID 23301498]; formaldehyde [PMID 20655997, 23649840]; indometacin [PMID 16984733]; irinotecan [PMID 18927307]; ivermectin [PMID 32959892]; lead(0) [PMID 28903495]; methotrexate [PMID 24449571]; paracetamol [PMID 21420995]; quercetin [PMID 35688186]; sodium arsenite [PMID 28589171]; thimerosal [PMID 27188386]; valproic acid [PMID 25979313].
WAPL is in a complex with G3BP1; RORA.